MNXR206625: reaction in the MetaNetX namespace

Reaction: (8Z,11Z,14Z,17Z)-eicosatetraenoyl-CoA + NADP(+) = eicosa-2E,8Z,11Z,14Z,17Z-pentaenoyl-CoA + H(+) + NADPH
Mass and charge balanced.
Compounds:
- (8Z,11Z,14Z,17Z)-eicosatetraenoyl-CoA (MNXM1104574; chebi:74265), C41H62N7O17P3S, charge -4, SMILES CC/C=C\C/C=C\C/C=C\C/C=C\CCCCCCC(=O)SCCNC(=O)CCNC(=O)[C@H](O)C(C)(C)COP(=O)([O-])OP(=O)([O-])OC[C@H]1O[C@@H](N2C=NC3=C2N=CN=C3N)[C@H](O)[C@@H]1OP(=O)([O-])[O-]
- NADP(+) (MNXM5; chebi:58349), C21H25N7O17P3, charge -3, SMILES NC(=O)C1=CC=C[N+]([C@@H]2O[C@H](COP(=O)([O-])OP(=O)([O-])OC[C@H]3O[C@@H](N4C=NC5=C4N=CN=C5N)[C@H](OP(=O)([O-])[O-])[C@@H]3O)[C@@H](O)[C@H]2O)=C1
- eicosa-2E,8Z,11Z,14Z,17Z-pentaenoyl-CoA (MNXM1560346; vmhM:CE4812), C41H60N7O17P3S, charge -4, SMILES CCC=CCC=CCC=CCC=CCCCCC=CC(=O)SCCN=C([O-])CCN=C([O-])C(O)C(C)(C)COP(=O)(O)OP(=O)(O)OCC1OC(N2C=NC3=C(N)N=CN=C32)C(O)C1OP(=O)([O-])[O-]
- H(+) (MNXM1; mnx:PROTON), H, charge 1, SMILES [H+]
- NADPH (MNXM738702; chebi:57783), C21H26N7O17P3, charge -4, SMILES NC(=O)C1=CN([C@@H]2O[C@H](COP(=O)([O-])OP(=O)([O-])OC[C@H]3O[C@@H](N4C=NC5=C4N=CN=C5N)[C@H](OP(=O)([O-])[O-])[C@@H]3O)[C@@H](O)[C@H]2O)C=CC1

The same reaction in each source database:
- VMH RE3106C: h + Nicotinamide adenine dinucleotide phosphate - reduced + eicosa-2E,8Z,11Z,14Z,17Z-pentaenoyl-CoA => Nicotinamide adenine dinucleotide phosphate + eicosatetranoyl coenzyme A
- VMH RE3106R: h + Nicotinamide adenine dinucleotide phosphate - reduced + eicosa-2E,8Z,11Z,14Z,17Z-pentaenoyl-CoA => Nicotinamide adenine dinucleotide phosphate + eicosatetranoyl coenzyme A
